Automatic matches of the figure's words to Homo sapiens gene names (unchecked): SHE, GRB2, BAD, RHOA, DAO

Caption: Chemokine signaling pathway from KEGG has the highest counts for selected feature genes.
Paper: Pan-Cancer Classification Based on Self-Normalizing Neural Networks and Feature Selection. Junyi Li, et al. Front Bioeng Biotechnol. 2020;8:766. PMC7417299, F5
Pathway figure: Chemokine signaling pathway from KEGG has the highest counts for selected feature genes
